A compound

Properties:
- Formula: C8H15NO4
- Exact mass: 189.1001
- Mol weight: 189.21

Classification:
- Phytochemical compounds > Alkaloids > Alkaloids derived from ornithine > Pyrrolizidine alkaloids

Name of this compound: Alexine
KEGG compound C10124

Cross-references:
- CAS: 116174-63-1
- PubChem: 12310
- ChEBI: 2568
- KNApSAcK: C00002013
- J-GLOBAL: J265.073H
